ADD3-AS1 (Homo sapiens): relations recorded in Comparative Toxicogenomics Database

ADD3-AS1 is affected by 4,4'-sulfonyldiphenol [PMID 31601247]; propofol [PMID 35238236].